Signed pathway graph from Reactome. Organism: Homo sapiens.

ATP activates or gives rise to (+) phospho-SHC: activated insulin receptor; ADP
SHC1 is released or formed from phospho-SHC: activated insulin receptor
activated insulin receptor is a complex of phospho-SHC: activated insulin receptor
SHC:activated insulin receptor is a complex of activated insulin receptor, SHC1
SHC:activated insulin receptor activates or gives rise to (+) phospho-SHC: activated insulin receptor; ADP

Genes (1): SHC1

Pathway: SHC activation